Possible Homo sapiens genes, matched automatically to the figure's text: ACAT2, MVK, PMVK, LDLR, MVD, KLHL27, FDPS

Caption: Network diagram of the model. The systems biology graphical notation network (SBGN) diagram comprises of key elements of the cholesterol biosynthesis pathway, and includes reactions which represent the synthesis, degradation, and regulation of hepatic LDL receptors (LDLrs). Finally, it incorporates reactions which depict the effects of aging on cholesterol homeostasis. Round arrow heads represent the target of a catalytic enzyme. Arrows represent flux. The mathematical symbol for an empty set represents a synthesis or sink reaction. All of these reactions are described in detail in the main body of the text. Hatched process nodes represent omitted processes.
Paper: Cholesterol Homeostasis: An In Silico Investigation into How Aging Disrupts Its Key Hepatic Regulatory Mechanisms. Amy Elizabeth Morgan, et al. Biology (Basel). 2020 Oct;9(10):314. PMC7599957, F1
Pathway figure: Network diagram of the model
